MNXR107537: malonyl-CoA:D-tryptophan N-malonyltransferase

Reaction: malonyl-CoA + D-tryptophan = H(+) + N(2)-malonyl-D-tryptophan + CoA
Mass and charge balanced.
EC numbers: 2.3.1.112 (D-tryptophan N-malonyltransferase)

The same reaction in each source database:
- KEGG R02482 (malonyl-CoA:D-tryptophan N-malonyltransferase): Malonyl-CoA + D-Tryptophan <=> CoA + N2-Malonyl-D-tryptophan
- MetaCyc D-TRYPTOPHAN-N-MALONYLTRANSFERASE-RXN: malonyl-CoA + D-tryptophan => N2-malonyl-D-tryptophan + coenzyme A + H+
- Rhea 23320: D-tryptophan + malonyl-CoA = N(2)-malonyl-D-tryptophan + CoA + H(+)
- ModelSEED rxn01798 (Malonyl-CoA:D-tryptophan N-malonyltransferase; D-tryptophan N-malonyltransferase; R02482; malonyl-CoA:D-tryptophan N-malonyltransferase): Malonyl-CoA + D-Tryptophan = CoA + H+ + N2-Malonyl-D-tryptophan
